Organism: Homo sapiens

Receptors in cell-cell communication lists:
- FPR1 (N-formyl peptide receptor 1): listed by CellChatDB v2, CellPhoneDB v5, ConnectomeDB2025, LIANA consensus, NicheNet v2, OmniPath ligrecextra, connectomeDB2020; TAFA signalling; secreted signaling; Signaling by TAFA; ligand-receptor; secreted ligand; PMID 35712659, 25109685
- NRXN1 (Neurexin-1): listed by ConnectomeDB2025; inferred from the human pair; PMID 32706374

Ligand: TAFA4
Protein name: Chemokine-like protein TAFA-4